SDCBP
Organism: Homo sapiens

Complexes listed under this subunit:
- SDCBP x2 [PDB; PDB:7fsw, PDB:7ft6, PDB:7fsn, PDB:7fsj, PDB:8blu, PDB:7fsg, PDB:7ft3, PDB:8aai]